Regulon: ThuR regulon
Organism: Agrobacterium tumefaciens str. C58 (Cereon)
Source: RegPrecise 3
Regulator type: Transcription factor
Regulation mode: repressor
Size: 7 genes in 2 operons
Method: comparative genomics reconstruction; positions are relative to the first gene's start codon
Biological process: Trehalose utilization
Effector: Trehalose
Regulator family: LacI
Regulator locus tag: Atu3337
Regulog: ThuR - Rhizobiales

Regulated operons:
- thuR. Sites: AATTGAAAGCGCTTTTGACT at -230 (score 5); AATTGAAATCGTTTTCAATT at -78 (score 6.6). Genes: thuR (Atu3337): Putative trehalose utilization regulator ThuR, LacI family.
- thuE-thuF-thuG-thuK-thuA-thuB. Sites: AATTGAAAACGATTTCAATT at -210 (score 6.6); AGTCAAAAGCGCTTTCAATT at -58 (score 5). Genes: thuE (Atu3338): Putative trehalose ABC transporter, substrate-binding protein; thuF (Atu3339): Putative trehalose ABC transporter, inner membrane protein; thuG (Atu3340): Putative trehalose ABC transporter, inner membrane protein; thuK (Atu3341): Putative trehalose ABC transporter, ATP-binding protein; thuA (Atu3342): Trehalose utilization protein ThuA; thuB (Atu3343): Trehalose utilization oxidoreductase protein ThuB.
